Pathway figure: Combinatorial use of environmental stresses and genetic engineering to increase ethanol titres in cyanobacteria
Paper: Combinatorial use of environmental stresses and genetic engineering to increase ethanol titres in cyanobacteria. Fraser Andrews, et al. Biotechnol Biofuels. 2021;14:240. PMC8684110, F3

Caption: Metabolic pathways from the CBB cycle towards pyruvate and glycogen production. The enzymes are shown in blue. Pathway intermediates: ADP-glc, ADP-glucose; 1,3bisPGA, 1,3-bisphosphoglycerate; aldB, α-acetolactate decarboxylase; als, acetolactate synthase; butA, butanediol dehydrogenase; F6P, fructose-6-phosphate; Gln-6P, 6-phosphogluconate; GL-6P, 6-phosphogluconolactone; G1P, glucose-1-phosphate; G6P, glucose-6-phosphate; Ru5P, ribulose-5-phosphate. Enzymes/genes: ccr, crotonyl-CoA carboxylase/reductase; glgA, glycogen synthase; glgB, glycogen branching enzyme; glgC, ADP-glucose pyrophosphorylase; PduP/MhpF, acetaldehyde dehydrogenase; phaJ/fadB, enoyl-CoA hydratase; Ter, trans-2-enoyl-CoA reductase
